MIBiG BGC0000860: ectoine

Organism: Methylarcula marina (NCBI taxon 72022)
Biosynthetic class: other
Locus: GU249592.1
Annotation: completeness unknown, quality questionable.

Compounds
- ectoine: C6H10N2O2, 142.0742 Da; SMILES CC1=NCC[C@H](N1)C(=O)O; database ids pubchem:126041

Genes, in cluster order
- ectR (ADA71973.1): MarR family transcriptional regulator. predicted role: regulatory
- ectA (ADA71974.1): L-2,4-diaminobutyric acid acetyltransferase
- ectB (ADA71975.1): L-2,4-diaminobutyrate transaminase. predicted role: biosynthetic, additional; domain order Aminotran_3
- ectC (ADA71976.1): L-ectoine synthase. predicted role: biosynthetic; domains ectoine_synt
- ask (ADA71977.1): aspartokinase

References: doi:10.1007/s00792-011-0396-x